Candidate Homo sapiens genes, from OCR of the figure and alias matching: AKT1, AKT2, AKT3, KEAP1, GABPA, NFE2L2, PIK3CA, PIK3CB, PIK3CD, PIK3CG, PIK3R3, PIK3R4, PIK3R5, PIK3R6, PIK3R1, PIK3R2, HMOX1

Caption: Puerarin can reduce oxidative stress by activating PI3K/Akt/Nrf2 pathway to achieve neuroprotective effect on ischemic stroke.
Paper: Puerarin inhibited oxidative stress and alleviated cerebral ischemia-reperfusion injury through PI3K/Akt/Nrf2 signaling pathway. Qianqian Zhang, et al. Front Pharmacol. 2023;14:1134380. PMC10240043, F10
Pathway figure: Puerarin inhibited oxidative stress and alleviated cerebral ischemia-reperfusion injury through PI3K/Akt/Nrf2 signaling pathway
